MNXR103776: RE3022

Reaction: 12-Oxo-20-carboxy-leukotriene B4 (MNXM33276) + H2O (WATER) = 12-Oxo-20-trihydroxy-leukotriene B4 (MNXM33279)
Mass and charge balanced.

The same reaction in each source database:
- BiGG RE3022C (RE3022): H+ + H2O H2O + 12-oxo-20-carboxy-leukotriene B4 = 12-oxo-20-trihydroxy-leukotriene B4
- VMH HMR_1115: Water + h + 12-oxo-20-carboxy-leukotriene B4 => 12-oxo-20-trihydroxy-leukotriene B4
- VMH RE3022C: 12-oxo-20-trihydroxy-leukotriene B4 => Water + h + 12-oxo-20-carboxy-leukotriene B4
